Pathway figure: E− larvae have perturbed aerobic metabolism when compared to E+ larvae
Paper: Vitamin E deficiency during embryogenesis in zebrafish causes lasting metabolic and cognitive impairments despite refeeding adequate diets. Melissa McDougall, et al. Free Radic Biol Med. ;110:250-260. PMC5548191, F10

Caption: E− larvae have perturbed aerobic metabolism when compared to E+ larvae. The outlined metabolic pathway diagram (left) shows the relationship of the metabolites shown in the bar chart. Solid lines indicate direct reactions and dashed lines denote several reaction steps between metabolites. Boxes shown in Red (increased in E− or Blue (increased in E+) represent metabolites that were higher in E− or E+ larvae, respectively. Black boxes indicate relative levels of a given metabolite are not shown in the figure. Data were analyzed as in . Abbreviations: CIT, citrate; ISO, isocitrate; AKG, α-ketoglutarate; FUM, fumarate; MAL, malate; OXO, oxaloacetate
